Reaction: hydrogencarbonate (MNXM1094693) [side 1] + Glutathionyl-leuc4 (MNXM162246) [side 1] + tauroursodeoxycholate (MNXM730341) [side 2] = hydrogencarbonate (MNXM1094693) [side 2] + Glutathionyl-leuc4 (MNXM162246) [side 2] + tauroursodeoxycholate (MNXM730341) [side 1]
Mass and charge balanced. Transport between compartments.

The same reaction in each source database:
- BiGG: Bicarbonate [extracellular] + Tauroursodeoxycholate [cytosol] + Glutathionyl-leuc4 [extracellular] = Bicarbonate [cytosol] + Tauroursodeoxycholate [extracellular] + Glutathionyl-leuc4 [cytosol]

Names: Resistance-Nodulation-Cell Division (RND)
EC numbers: 2.A.60.1.14
Source identifiers: BiGG r2178
MetaNetX MNXR106075
